Pathways to irreversible inhibition of P450 enzymes
The role of metabolites in predicting drug-drug interactions: Focus on irreversible P450 inhibition. Brooke M. VandenBrink, et al. Curr Opin Drug Discov Devel. ;13(1):66-77. PMC2898504, F1

Pathways to irreversible inhibition of P450 enzymes. Pathways a and b indicate the two metabolic routes to inactivate P450 (red boxes) by MI complex formation (green boxes) or by protein alkylation (blue boxes). The off path metabolites (purple box) are not directly involved in the inactivation of the P450 enzymes. Circulating metabolites (pathway a and b) are able to rebind to the P450 enzymes and are further metabolized to inactivate the P450 enzymes. The deactivated metabolites (pathway b) are dead end products and often detected in vitro.
